Organism: Shewanellaceae
Source: RegPrecise 3
Regulator type: Transcription factor
Regulation mode: activator
Genomes: Shewanella sp ANA-3 (2 genes); Shewanella oneidensis MR-1 (2 genes); Shewanella piezotolerans WP3 (2 genes); Shewanella putrefaciens CN-32 (2 genes); Shewanella sp W3-18-1 (2 genes); Shewanella woodyi ATCC 51908 (2 genes); Shewanella pealeana ATCC 700345 (2 genes); Shewanella sediminis HAW-EB3 (2 genes); Shewanella halifaxensis HAW-EB4 (2 genes)
Most common sites: TCCGGACTTTAGTCCTAA, TGCGGACTTATGTCCTCT, AGCGGACTTTAGTCCTAA, TGCGGACTTTTGTCCTTA, TGCGGACTTTTGTCCTAA, TGCGGACTAATGTCCTCT

Regulated gene orthologs, most conserved first:
- deoD (Purine nucleoside phosphorylase (EC 2.4.2.1)): 9 of 9 genomes (Shewana3_2503, SO_2719, swp_0461, Sputcn32_1657, Sputw3181_2368, Swoo_3422, Spea_3784, Ssed_3271, Shal_3869)
- deoT (Predicted purine nucleoside transporter, MFS superfamily): 9 of 9 genomes (Shewana3_2502, SO_2718, swp_0460, Sputcn32_1658, Sputw3181_2367, Swoo_3423, Spea_3785, Ssed_3272, Shal_3870)

Regulog: DeoR - Shewanellaceae
Biological process: Nucleoside utilization
Regulator family: CRP
